Drug group: Palmoxirate
KEGG drug group DG02895

## Members
D04992  Methyl palmoxirate (USAN)
D05342  Palmoxirate sodium (USAN)
